MED9 (mediator complex subunit 9)
Signalling relations curated in SPIKE. Organism: Homo sapiens.

- Interacts with: MED7 (Y2H) [PMID 17145710]; EIF4A1 (Y2H) [PMID 17145710]; GPN3 (Y2H) [PMID 17145710]; HSPA9 (Y2H) [PMID 17145710]; MED26 (Y2H) [PMID 17145710]; MED18 (Y2H) [PMID 17145710]; TMLHE (Y2H) [PMID 17145710]; CCR5 (Y2H) [PMID 17145710]; MED1 (Y2H) [PMID 17145710]; MED29 (Y2H) [PMID 17145710]; HSPD1 (Y2H) [PMID 17145710]; CCT3 (Y2H) [PMID 17145710]; MED22 (Y2H) [PMID 17145710]; SMN1 (Y2H) [PMID 17145710]; SNRPD1 (Y2H) [PMID 17145710]; MED23 (Y2H) [PMID 17145710]; MED4 (Y2H) [PMID 17145710]; MED15 (Y2H) [PMID 17145710]; MED13 (Y2H) [PMID 17145710]; HDAC6 (Y2H) [PMID 17145710]; TMPO (Y2H) [PMID 17145710]; MSH6 (Y2H) [PMID 17145710]; MED10 (Y2H) [PMID 17145710]; KPNA2 (Y2H) [PMID 17145710]; MED25 (Y2H) [PMID 17145710]
- Interacts with: MED24 (Y2H) [PMID 17145710]; MED13L (Y2H) [PMID 17145710]; DDX52 (Y2H) [PMID 17145710]; MED8 (Y2H) [PMID 17145710]; CDK19 (Y2H) [PMID 17145710]; MED30 (Y2H) [PMID 17145710]; CCT4 (Y2H) [PMID 17145710]; MED19 (Y2H) [PMID 17145710]; MED27 (Y2H) [PMID 17145710]; ALK (Y2H) [PMID 17145710]; MED12 (Y2H) [PMID 17145710]; DICER1 (Y2H) [PMID 17145710]; MED16 (Y2H) [PMID 17145710]; MED14 (Y2H) [PMID 17145710]; MED31 (Y2H) [PMID 17145710]; POLR2G (Y2H) [PMID 17145710]; POLR2F (Y2H) [PMID 17145710]; POLR2E (Y2H) [PMID 17145710]; POLR2D (Y2H) [PMID 17145710]; POLR2B (Y2H) [PMID 17145710]; POLR2C (Y2H) [PMID 17145710]; POLR2A (Y2H) [PMID 17145710]; POLR2J (Y2H) [PMID 17145710]; CDK8 (Y2H) [PMID 17145710]; MED6 (Y2H) [PMID 17145710]
- Interacts with: MED21 (Y2H) [PMID 17145710]; MED11 (Y2H) [PMID 17145710]; MED17 (Y2H) [PMID 17145710]; DCD (Y2H) [PMID 17145710]; BAG2 (Y2H) [PMID 17145710]; MED20 (Y2H) [PMID 17145710]